Automatic matches of the figure's words to Homo sapiens gene names (unchecked): WDTC1

Caption: Glucose is metabolized via the EMP pathway to AcCoA in an NAD+-dependent manner. GAPDH, glyceraldehyde-3-phosphate dehydrogenase; PDH, pyruvate dehydrogenase. The AcCoA interconverted with amino acids and fatty acids. It replenishes the NAD+-dependent tricarboxylic acid (TCA) cycle. It is the substrate for most secondary metabolites and it is the acetyl donor for some lysine acetylations, such as the PAT-dependent acetylation of ACS (acCoA synthetase). Acetate dissimilation requires the Pta-AckA pathway. The enzyme PTA (phosphotransacetylase) converts AcCoA and inorganic phosphate (Pi) into coenzyme A (CoA) and the high-energy pathway intermediate AcP. AcP can donates its phosphoryl group to certain two-component response regulators (RR). AcP also can donate its acetyl group to hundreds of proteins. The enzyme ACKA (acetate kinase) converts AcP and ADP to acetate and ATP. The acetate freely diffuses across the cell envelope into the environment. Acetate assimilation requires the high-affinity enzyme ACS. In a two-step process that involves an enzyme-bound intermediate (acAMP), Acs converts acetate, ATP, and CoA into AMP, pyrophosphate (PPi), and acCoA. ACS activity is inhibited by acetylation of a conserved lysine catalyzed by the lysine acetyltransferase (PAT, also known as YfiQ and Pka).Reactivation is catalyzed by the NAD+-dependent deacetylase CobB. Adapted from (Hu et al., 2010).
Paper: Glycolysis for the Microbiome Generation. Alan J. Wolfe. Microbiol Spectr. ;3(3):10.1128/microbiolspec.MBP-0014-2014. PMC4507297, F1
Pathway figure: Glycolysis for the Microbiome Generation
